ubiquitin ligase complex F-box protein UFO1
KEGG ortholog K15073
Symbol: UFO1

## Functional classification
KEGG Orthology (KO) > Brite Hierarchies > Protein families: genetic information processing > Ubiquitin system
Ubiquitin system > Ubiquitin ligases (E3) > Multi subunit type E3 > SCF complex > Target recognizing subunit (F-box)

## Genes in model organisms
Saccharomyces cerevisiae (budding yeast): UFO1
Schizosaccharomyces pombe (fission yeast): pof10

## References
Kus BM et al. Functional interaction of 13 yeast SCF complexes with a set of yeast E2 enzymes in vitro. Proteins 54:455-67 (2004) doi:10.1002/prot.10620
Kaplun L et al. Functions of the DNA damage response pathway target Ho endonuclease of yeast for degradation via the ubiquitin-26S proteasome system. Proc Natl Acad Sci U S A 97:10077-82 (2000) doi:10.1073/pnas.97.18.10077
